# Transferred to 1.12.98.2
EC 1.12.99.4
Class: Oxidoreductases > Acting on hydrogen as donor > With unknown physiological acceptors

Comment:
  Transferred entry: N5,N10-methenyltetrahydromethanopterin hydrogenase. Now EC 1.12.98.2, 5,10-methenyltetrahydromethanopterin hydrogenase

History:
  EC 1.12.99.4 created 1999, deleted 2002
